Pathway figure: Signal pathways and metabolic pathways involved in abnormal RBP
Paper: RNA-binding proteins in tumor progression. Hai Qin, et al. J Hematol Oncol. 2020;13:90. PMC7353687, F4
Text mining of the figure suggests these Homo sapiens genes: STARD13, HOXD1, HOXD10, CD44, MYC, PTEN, STAT3
Text mining of the figure suggests these Mus musculus genes: Stard13, Hoxd1, Hoxd10, Cd44, Myc, Pten, Stat3

Caption: Signal pathways and metabolic pathways involved in abnormal RBP. HnRNP A1 /A2 is involved in the synthesis of M-type pyruvate kinase (PKM2), thereby enhancing the Warburg effect and let-7a-5p/Stat3/hnRNP-A1/PKM2 forms a cyclically regulated aerobic glycolysis. HuR regulates the PI3K/AKT/NF-κB signaling pathway. RNPC1 promotes the STARD13-mediated ceRNA network, thereby inhibiting the occurrence of EMT. The transcription factor ZEB1 protein can inhibit the mRNA level of epithelial splicing regulator protein 1 (ESRP1), resulting in the upregulation of the alternative spliceosome in the cell surface antigen CD44
